Dhx15 (MGI:MGI:1099786)
GO-CAM causal activity model. Organism: Mus musculus.

Annotated activities:
- Dhx15 has double-stranded RNA binding [sequence orthology: PMID 21266579]